EC 6.1.2.2: nebramycin 5' synthase

Reaction catalysed:
- tobramycin + carbamoyl phosphate + ATP + H2O = nebramycin 5' + AMP + phosphate + diphosphate + H(+)
- kanamycin A + carbamoyl phosphate + ATP + H2O = 6''-O-carbamoylkanamycin A + AMP + phosphate + diphosphate + H(+)
Other names: tobramycin carbamoyltransferase
Comments:
- The enzyme from the bacterium Streptoalloteichus tenebrarius catalyzes the activation of carbamoyl phosphate to O-carbamoyladenylate and the subsequent carbamoylation of kanamycin and tobramycin.
- Formerly EC 2.1.3.13 and EC 2.1.3.14.
Class: Ligases (EC 6.-.-.-) > Forming carbon-oxygen bonds (EC 6.1.-.-) > Acid--alcohol ligases (ester synthases) (EC 6.1.2.-)
Rhea reactions: tobramycin + carbamoyl phosphate + ATP + H2O = nebramycin 5' + AMP + phosphate + diphosphate + H(+) (RHEA:42096); kanamycin A + carbamoyl phosphate + ATP + H2O = 6''-O-carbamoylkanamycin A + AMP + phosphate + diphosphate + H(+) (RHEA:42100)
Cofactors recorded on its proteins: Fe(2+) (1)
Pathways recorded on its proteins:
- Antibiotic biosynthesis; kanamycin biosynthesis (1)
- Antibiotic biosynthesis; tobramycin biosynthesis (1)

Swiss-Prot proteins (1 in 1 organisms):
- Streptoalloteichus tenebrarius (strain ATCC 17920 / DSM 40477 / JCM 4838 / CBS 697.72 / NBRC 16177 / NCIMB 11028 / NRRL B-12390 / A12253. 1 / ISP 5477) (Streptomyces tenebrarius): tobZ (Q70IY1)
